Organism: Homo sapiens
Source: CORUM
Cell line: HEK293T cells, human monocytic cell line THP-1
Purification: western blot; flag tag
Reference: PMID 36087429

Subunits (2):
- HDAC11 (histone deacetylase 11): Histone deacetylase 11
- STAT3 (signal transducer and activator of transcription 3): Signal transducer and activator of transcription 3; 2 copies

Complex: HDAC11-STAT3 complex
STAT3, a transcriptional repressor of Nos2, physically interacts with HDAC11, serving as a scaffold protein supporting the HDAC11 association with the Nos2 promoter (PMID: 36087429). Loss of HDAC11 increases histone 3 and 4 acetylation at the Nos2 promoter and leads to enhanced Nos2 transcription and corresponding iNOS levels in macrophages. STAT3 undergoes a variety of posttranslational modifications, including acetylation and phosphorylation, which can affect its dimerization, activation, and nuclear translocation (PMID: 36087429).
Functions: transcription repressor complex; histone deacetylase binding; scaffold protein binding
Drugs: Treatment with the HDAC11 inhibitor, FT895, exhibits antifungal therapeutic effects in both mouse and human cells challenged with C. albicans (PMID: 36087429). Inhibition of HDAC activity by panobinostat (LBH589) increased p300-mediated STAT3(Lys685) acetylation with increased nuclear export of STAT3 to the cytoplasm. This cytotoxicity was associated with downregulation of the direct STAT3 target Mcl-1 (PMID: 22116549).
